MNXR198354: reaction in the MetaNetX namespace

Reaction: a globoside Gb4Cer (d18:1(4E)) + H2O = a globoside Gb3Cer (d18:1(4E)) + N-acetyl-beta-D-galactosamine
Not balanced or not checked.

The same reaction in each source database:
- Rhea 48036: a globoside Gb4Cer (d18:1(4E)) + H2O = a globoside Gb3Cer (d18:1(4E)) + N-acetyl-beta-D-galactosamine
